probable transporter (PA1497)

Organism: Pseudomonas aeruginosa PAO1
Location: Cytoplasmic Membrane
General function: urea transmembrane transport
Specific function: urea transmembrane transporter activity

Gene Ontology
Component: integral component of membrane
Function: urea transmembrane transporter activity
Process: urea transmembrane transport